Aminosugars metabolism

Organism: Toxoplasma gondii ME49
Source: Library of Apicomplexan Metabolic Pathways (LAMP)

Enzymes:
- Glucosamine-phosphate N-acetyltransferase; EC Number: 2.3.1.4; Gene id: Missing in annotation
- Dolichyl-diphosphooligosaccharide -protein glycotransferase; EC Number: 2.4.1.119; Gene id: TGME49_203970; Protein localisation: Endoplasmic reticulum membrane; Localisation data source: Go annotation
- Dolichyl-diphosphooligosaccharide -protein glycotransferase; EC Number: 2.4.1.119; Gene id: TGME49_231430; Protein localisation: Plasma membrane; Localisation data source: Go annotation; Previous publication
- UDP-GlcNAc:dolichyl-pyrophosphoryl-GlcNAc GlcNAc transferase; EC Number: 2.4.1.141; Gene id: TGME49_268340
- Glutamine-fructose-6-phosphate transaminase; EC Number: 2.6.1.16; Gene id: TGME49_231350; Protein localisation: Apicoplast; Localisation data source: Previous publication
- UDP-N-acetylglucosamine diphosphorylase; EC Number: 2.7.7.23; Gene id: TGME49_264780
- UDP-N-acetylglucosamine-dolichyl-phosphate N-acetylglucosaminephospho transferase; EC Number: 2.7.8.15; Gene id: TGME49_244520; Protein localisation: Membrane; Localisation data source: Go annotation
- Phosphoacetylglucosamine mutase; EC Number: 5.4.2.3; Gene id: TGME49_264650; Protein localisation: Plasma membrane; Localisation data source: Previous publication

The metabolic pathway of aminosugars metabolism in Toxoplasma gondii is same as the pathway in MPMP (http://sites.huji.ac.il/malaria/maps/aminosugmetpath.html) as T. gondii possesses gene orthologs for all the enzymes present in Plasmodium falciparum. The enzyme 2.3.1.4 missing in P. falciparum is also missing in Coccidians, T. gondii and Neospora caninum. This pathway is important for the post-translational modification, N-linked glycosylation of proteins. N-linked glycosylation is the attachment of oligosaccharide chains to Asn in the tripeptide sequence Asn-X-Ser/Thr (X - any amino acid except Pro) of proteins and this facilitates the correct folding of some proteins.

Sources and fates of metabolites:
- substrate D-Fructose-6P, from Glycolysis
- substrate L-glutamine, from Glutamate metabolism
- product L-glutamate, used in Glutamate metabolism
- substrate UTP, from Pyrimidine metabolism
- substrate Dolichyl phosphate, from N-glycan biosynthesis
- product Dolichyl pyrophosphate, used in N-glycan biosynthesis
